benzyloxycarbonylleucyl-leucyl-leucine aldehyde
Chlorocebus aethiops, Comparative Toxicogenomics Database, MeSH C072553

Interactions in context:
- benzyloxycarbonylleucyl-leucyl-leucine aldehyde results in decreased degradation of and results in increased expression of HIF1A protein (PMID 15878343)
